lipoxin biosynthesis (MetaCyc pathway; reactions matched in BKMS-react)

- linoleate 13S-lipoxygenase (EC 1.13.11.12) [Homo sapiens ALOX15; Mus musculus Alox15; Arabidopsis thaliana LOX2, LOX3, LOX4, LOX6]; arachidonate 15-lipoxygenase (EC 1.13.11.33) [Homo sapiens ALOX12, ALOX15, ALOX15B; Mus musculus Alox12, Alox15]: arachidonate + O2 = (5Z,8Z,11Z,13E)-(15S)-15-hydroperoxyicosa-5,8,11,13-tetraenoate
   note: natural substrates
   ids: KEGG R01593; MetaCyc ARACHIDONATE-15-LIPOXYGENASE-RXN; SABIO-RK 1742; BRENDA BR47601
- arachidonate 5-lipoxygenase (EC 1.13.11.34) [Homo sapiens ALOX5; Mus musculus Alox5]: arachidonate + O2 = (6E,8Z,11Z,14Z)-(5S)-5-hydroperoxyicosa-6,8,11,14-tetraenoate
   note: first step of two-step reaction (R08527, R01595+R03058)   subsequently R03058; natural substrates
   ids: KEGG R01595; MetaCyc ARACHIDONATE-5-LIPOXYGENASE-RXN; SABIO-RK 1744; BRENDA BR49525
- phospholipid-hydroperoxide glutathione peroxidase (EC 1.11.1.12) [Homo sapiens GPX1, GPX2, GPX4, GSTA1, GSTA2; Mus musculus Gpx1, Gpx2, Gpx4, Gsta1, Gsta2; Arabidopsis thaliana GPX1, GPX6]: 2 Glutathione + 15(S)-HPETE <=> Glutathione disulfide + (15S)-15-Hydroxy-5,8,11-cis-13-trans-eicosatetraenoate + H2O
   note: The reduction of HpETE to HETE was initially attributed to |FRAME: EC-1.11.1.9| |CITS: [6816802][10549853]|. However, several studies have found that this enzyme is neither required nor kinetically competent for conversion of HpETE to HETE |CITS: [ 3086940][2501828]|. The reaction may be catalyzed by |FRAME: EC-1.11.1.12|.; natural substrates
   ids: KEGG R07035; MetaCyc RXN66-490
- arachidonate 12-lipoxygenase (EC 1.13.11.31) [Homo sapiens ALOX12, ALOX15; Mus musculus Alox12, Alox15, Alox12e]: leukotriene A4 + dioxygen + reduced two electron carrier = (5S,7E,9E,11Z,13E,15S)-15-hydroperoxy-5-hydroxyicosa-7,9,11,13-tetraenoate + oxidized electron carrier
   note: natural substrates, generic
   ids: MetaCyc RXN-20577
- arachidonate 5-lipoxygenase (EC 1.13.11.34) [Homo sapiens ALOX5; Mus musculus Alox5]: 15(S)-HETE + dioxygen = (5S,6E,8Z,11Z,13E,15S)-5-hydroperoxy-15-hydroxyicosa-6,8,11,13-tetraenoate
   note: natural substrates
   ids: MetaCyc RXN-20578
- arachidonate 5-lipoxygenase (EC 1.13.11.34) [Homo sapiens ALOX5; Mus musculus Alox5]: (6E,8Z,11Z,14Z)-(5S)-5-hydroperoxyicosa-6,8,11,14-tetraenoate = leukotriene A4 + H2O
   note: second step of two-step reaction (R08527, R01595+R03058)   following after R01595; The product of the second reaction, (7E,9E,11Z,14Z)-(5S,6S)-5,6 epoxyicosa-7,9,11,14-tetraenoate, is leukotriene A(4).; natural substrates
   ids: KEGG R03058; MetaCyc RXN-8647; BRENDA BR49526
- no enzyme assigned: (5S,7E,9E,11Z,13E,15S)-15-hydroperoxy-5-hydroxyicosa-7,9,11,13-tetraenoate = lipoxin A4
   note: natural substrates
   ids: MetaCyc RXN66-486
- no enzyme assigned: (5S,7E,9E,11Z,13E,15S)-15-hydroperoxy-5-hydroxyicosa-7,9,11,13-tetraenoate = lipoxin B4
   note: natural substrates
   ids: MetaCyc RXN66-492
- arachidonate 5-lipoxygenase (EC 1.13.11.34) [Homo sapiens ALOX5; Mus musculus Alox5]: (5S,6E,8Z,11Z,13E,15S)-5-hydroperoxy-15-hydroxyicosa-6,8,11,13-tetraenoate = (7E,9E,11Z,13E,15S)-(5S,6S)-5,6-epoxyicosa-15-hydroxy-7,9,11,13-tetraenoate + H2O
   note: natural substrates
   ids: MetaCyc RXN-20579
- no enzyme assigned: (7E,9E,11Z,13E,15S)-(5S,6S)-5,6-epoxyicosa-15-hydroxy-7,9,11,13-tetraenoate + H2O = lipoxin A4
   note: natural substrates
   ids: MetaCyc RXN66-491
- no enzyme assigned: (7E,9E,11Z,13E,15S)-(5S,6S)-5,6-epoxyicosa-15-hydroxy-7,9,11,13-tetraenoate + H2O = lipoxin B4
   note: natural substrates
   ids: MetaCyc RXN66-493
Gene names in square brackets are Swiss-Prot proteins with that EC number.